phenylsuccinyl-CoA transferase
Rhea reaction RHEA:69747

Enzyme classification: EC 2.8.3.28, phenylsuccinyl-CoA transferase
Equation: (indol-3-yl)acetate + succinyl-CoA = (indol-3-yl)acetyl-CoA + succinate
Left side:
- (indol-3-yl)acetate [indole-3-acetate]: CHEBI:30854; formula C10H8NO2, charge -1; SMILES O=C([O-])Cc1c[nH]c2ccccc12
- succinyl-CoA [succinyl-CoA(5−)]: CHEBI:57292; formula C25H35N7O19P3S, charge -5; SMILES CC(C)(COP(=O)([O-])OP(=O)([O-])OC[C@H]1O[C@@H](n2cnc3c(N)ncnc32)[C@H](O)[C@@H]1OP(=O)([O-])[O-])[C@@H](O)C(=O)NCCC(=O)NCCSC(=O)CCC(=O)[O-]
Right side:
- (indol-3-yl)acetyl-CoA [indol-3-ylacetyl-CoA(4−)]: CHEBI:57271; formula C31H39N8O17P3S, charge -4; SMILES CC(C)(COP(=O)([O-])OP(=O)([O-])OC[C@H]1O[C@@H](n2cnc3c(N)ncnc32)[C@H](O)[C@@H]1OP(=O)([O-])[O-])[C@@H](O)C(=O)NCCC(=O)NCCSC(=O)Cc1c[nH]c2ccccc12
- succinate [succinate(2−)]: CHEBI:30031; formula C4H4O4, charge -2; SMILES O=C([O-])CCC(=O)[O-]
Reaction SMILES (left to right): O=C([O-])CC1=CN/C2=C\C=C/C=C\12.CC(C)(COP(=O)([O-])OP(=O)([O-])OC[C@H]1O[C@@H](N2C=NC3=C2N=CN=C3N)[C@H](O)[C@@H]1OP(=O)([O-])[O-])[C@@H](O)C(=O)NCCC(=O)NCCSC(=O)CCC(=O)[O-]>>CC(C)(COP(=O)([O-])OP(=O)([O-])OC[C@H]1O[C@@H](N2C=NC3=C2N=CN=C3N)[C@H](O)[C@@H]1OP(=O)([O-])[O-])[C@@H](O)C(=O)NCCC(=O)NCCSC(=O)C/C1=C/NC2=C1C=CC=C2.O=C([O-])CCC(=O)[O-]
Status: approved, chemically balanced.

Enzymes curated in Swiss-Prot (1 proteins, 1 organisms):
- Aromatoleum aromaticum (strain DSM 19018 / LMG 30748 / EbN1) (Azoarcus sp. (strain EbN1)): iaaL, Phenylsuccinyl-CoA transferase (Q5P5Z3; experimental; PMID:27102732)

Literature: PMID:27102732
